Reaction: GM2 + H2O <=> GM3 + N-Acetyl-D-galactosamine
KEGG reaction R06004

[Equation]
GM2 + H2O <=> GM3 + N-Acetyl-D-galactosamine

[Compounds]
* H2O (C00001, H2O)
* N-Acetyl-D-galactosamine (C01132, C8H15NO6)

[Pathways]
* Glycosphingolipid biosynthesis - ganglio series (map00604)
* Metabolic pathways (map01100)

[Enzymes]
* beta-N-acetylhexosaminidase (EC 3.2.1.52)

[Orthologs]
* hexosaminidase (HEXA_B, K12373): human HEXA, HEXB; Arabidopsis HEXO2, HEXO3, HEXO1

[Comment]
* Same as: R04586

[Cross-references]
* RHEA: 47943
